Sphingolipid biosynthetic pathway
Following the flux of long-chain bases through the sphingolipid pathway in vivo using mass spectrometry. Fernando Martínez-Montañés, et al. J Lipid Res. 2016 May;57(5):906-915. PMC4847623, F1

Overview of the sphingolipid biosynthetic pathway. A: Outline of the sphingolipid pathway, important intermediates are boxed, enzymes are italicized, and mutants used in this study are indicated in bold. Drugs that inhibit key steps of the pathway are shown. B: Ceramide structure and nomenclature. The positions of hydroxyl groups on ceramide are indicated and the nomenclature of the corresponding ceramide species is listed in the table.

Automatic matches of the figure's words to Homo sapiens gene names (unchecked): ORM1, ORM2, MIP, CSH1
